Germacrene A acid (cpd20926) in ModelSEED biochemistry

formula C15H21O2, charge -1, mass 234.0; SMILES C=C(C(=O)[O-])[C@H]1C/C=C(\C)CC/C=C(\C)CC1; InChIKey IBJVPIJUFFVDBS-JBMXZMKISA-M

Synonyms: 2-[(1R,3E,7E)-4,8-dimethylcyclodeca-3,7-dien-1-yl]prop-2-enoate; Germacra-1(10),4,11(13)-trien-12-oate; germacra-1(10),4,11(13)-trien-12-oate; germacra-1(10),4,11(13)-trien-12-oic acid; germacrene acid; germacrene acid anion

KEGG C19678; MetaCyc CPD-9413; ChEBI 61301

Formed in:
- H2O + NADP + Germacra-1(10),4,11(13)-trien-12-al => NADPH + 2 H+ + Germacrene A acid (rxn16389, EC 1.1.1.314)
- H2O + 2 NADP + Germacra-1(10),4,11(13)-trien-12-ol <=> 2 NADPH + 3 H+ + Germacrene A acid (rxn16390, EC 1.1.1.314)
- 3 O2 + (+)-Germacrene A + 3 Reduced flavin <=> 4 H2O + 4 H+ + 3 Flavin + Germacrene A acid (rxn40539, EC 1.14.14.95)
- O2 + Germacra-1(10),4,11(13)-trien-12-al + Reduced flavin <=> H2O + 2 H+ + Flavin + Germacrene A acid (rxn43420)
- 3 O2 + (+)-Germacrene A + 3 reduced [NADPH--hemoprotein reductase] <=> 4 H2O + 4 H+ + Germacrene A acid + 3 oxidized [NADPH--hemoprotein reductase] (rxn49947)
- O2 + Germacra-1(10),4,11(13)-trien-12-al + reduced [NADPH--hemoprotein reductase] <=> H2O + 2 H+ + Germacrene A acid + oxidized [NADPH--hemoprotein reductase] (rxn55027)
Consumed in:
- NADPH + O2 + 2 H+ + Germacrene A acid => 2 H2O + NADP + Costunolide (rxn16419, EC 1.14.13.120)
- O2 + Germacrene A acid + Reduced flavin <=> H2O + H+ + Flavin + 6alpha-germacrene A acid (rxn41657)
- O2 + Germacrene A acid + Reduced flavin <=> H2O + H+ + Flavin + 8beta-hydroxy germacrene A acid (rxn44568)
- O2 + Germacrene A acid + Reduced flavin <=> 2 H2O + Costunolide + Flavin (rxn48032, EC 1.14.14.150)
- O2 + Germacrene A acid + reduced [NADPH--hemoprotein reductase] <=> 2 H2O + Costunolide + oxidized [NADPH--hemoprotein reductase] (rxn49818)
- O2 + Germacrene A acid + reduced [NADPH--hemoprotein reductase] <=> H2O + H+ + 6alpha-germacrene A acid + oxidized [NADPH--hemoprotein reductase] (rxn54195)
- O2 + Germacrene A acid + reduced [NADPH--hemoprotein reductase] <=> H2O + H+ + 8beta-hydroxy germacrene A acid + oxidized [NADPH--hemoprotein reductase] (rxn54380)
- O2 + Germacrene A acid + reduced [NADPH--hemoprotein reductase] <=> 2 H2O + 8-epi-inunolide + oxidized [NADPH--hemoprotein reductase] (rxn54381)
- O2 + Germacrene A acid + reduced [NADPH--hemoprotein reductase] <=> H2O + H+ + 8alpha-hydroxygermacra-1(10),4,11(13)-trien-12-oate + oxidized [NADPH--hemoprotein reductase] (rxn54395)
- O2 + Germacrene A acid + Reduced flavin <=> 2 H2O + Flavin + 8-epi-inunolide (rxn58294)
- O2 + Germacrene A acid + Reduced flavin <=> H2O + H+ + Flavin + 8alpha-hydroxygermacra-1(10),4,11(13)-trien-12-oate (rxn60454)